OR2A25 (olfactory receptor, family 2, subfamily A, member 25)
Signalling relations curated in SPIKE. Organism: Homo sapiens.

- Member of: Olfactory receptors-F2 (family)